Relations of Homo sapiens CFTR in Comparative Toxicogenomics Database, through Pathway Commons
Pathway Commons computed the links between genes from records about chemicals. Many just mean that two genes share a chemical or a treatment in the cited papers.

CFTR catalyses a step that follows the step catalysed by ALB [PMID 16642209, 23978416]; CD44 [PMID 23978416]; FSHB [PMID 21520325, 23978416]; HAS2 [PMID 11318944, 23978416]; IL1B [PMID 11318944, 23978416]; RAD50 [PMID 21520325, 23978416]; SMAD2 [PMID 23978416]; SMAD3 [PMID 23978416]; TLR4 [PMID 23978416, 31226360].
CFTR catalyses a step that precedes the step catalysed by SOD2 [PMID 15964507, 16619034, 17895890, 18930813, 19265433, 20372086 and 2 more].
CFTR changes the state of CASP3 [PMID 20372086]; CCL2 [PMID 19158351, 20372086]; JUN [PMID 19038233, 20372086]; MAPK3 [PMID 14739659]; RPS6 [PMID 20372086]; SERPINE1 [PMID 11681624, 20372086]; TGFB1 [PMID 19268487, 20372086].
CFTR controls consumption of diquat [PMID 20372086]; paraquat [PMID 20372086].
CFTR controls expression of ATG5 [PMID 19748465, 20372086]; ATM [PMID 33206642]; BECN1 [PMID 19748465]; BIN1 [PMID 20372086]; CFLAR [PMID 33206642]; CXCL8 [PMID 33206642]; GSTA1 [PMID 33206642]; H2AX [PMID 33206642]; IL6 [PMID 33206642]; NQO1 [PMID 33206642]; PLAUR [PMID 19782465]; PRDX2 [PMID 33206642]; S100A9 [PMID 33206642]; SCARA3 [PMID 33206642]; SOD1 [PMID 33206642]; SOD2 [PMID 33206642]; SOD3 [PMID 33206642]; SRXN1 [PMID 33206642].
CFTR controls production of superoxide [PMID 20372086].
CFTR has its expression controlled by ADRB2 [PMID 11675405, 12621035]; AREG [PMID 27117977]; ATG5 [PMID 16121039]; CAMP [PMID 19748465]; CAT [PMID 17309078]; CD40LG; CNR1 [PMID 8526880]; EGF; EGFR [PMID 14674888]; ERBB2 [PMID 25221644]; EREG [PMID 27117977]; GPER1 [PMID 20153348]; HGF; HMGB1; HMOX1 [PMID 18200630]; HRAS [PMID 11889192]; IFNG [PMID 19549798]; IGF1; IL10; IL1B; IL2; IL6; KNG1; MAP2K6 [PMID 9442025]; MAPK3.
CFTR has its expression controlled by MIR200B [PMID 21954225]; NOG [PMID 27188386]; RAF1; TGFA [PMID 27117977]; TGFBI; TNF [PMID 19549798].
CFTR has its state changed by ABCB1 [PMID 15861398, 17762173]; ABCG2 [PMID 17762173, 19232821]; AKR1B1 [PMID 17762173, 37257577]; CAPN1 [PMID 31324722]; PRKCA [PMID 1377674, 1716180, 9385646, 11053017, 12588899, 14602047 and 21 more]; SLC16A1 [PMID 15304546, 19023563]; SLC22A3 [PMID 12621035, 17920670]; SLC22A4 [PMID 17762173, 37453608]; SLC22A5 [PMID 17762173, 37453608]; SLC29A4 [PMID 17762173, 37453608]; SLC9A1 [PMID 17762173].
CFTR is affected by (-)-epigallocatechin 3-gallate [PMID 16463383, 17931610]; (R,R,R)-alpha-tocopherol [PMID 14645110, 20363832]; (S)-naringenin [PMID 30431227, 31301536]; 1,1'-azobis(N,N-dimethylformamide) [PMID 15857825]; 1,10-phenanthroline [PMID 15921678]; 17beta-estradiol [PMID 12432273, 15289156, 15471937, 17404688]; 2,3,7,8-tetrachlorodibenzodioxine [PMID 10037446, 19684285, 21807014, 27117977]; 2-(2-amino-3-methoxyphenyl)chromen-4-one [PMID 9442025, 9545260, 10620750, 11297530, 11683414, 12369790 and 32 more]; 3',5'-cyclic AMP [PMID 11786964, 12519749, 12826277, 15229107, 15371258]; 3-isobutyl-1-methyl-7H-xanthine [PMID 8526880, 12914781, 15163550, 15517342, 15763242, 16027156]; 4,4'-diisothiocyano-trans-stilbene-2,2'-disulfonic acid [PMID 15131065, 16038730]; 4,4'-sulfonyldiphenol [PMID 24793377, 30616060, 30951980]; 4-(N-nitrosomethylamino)-1-(3-pyridyl)butan-1-one [PMID 17459420]; 4-hydroxynon-2-enal [PMID 23845594]; 4-phenylbutyric acid [PMID 14583596, 15191910, 15880796]; 5-Nitro-2-(3-phenylpropylamino)benzoic acid [PMID 15131065, 15277574, 15389550, 15496164, 15634668, 15711774 and 3 more]; 7alpha-hydroxycholesterol [PMID 11058697]; 8-(4-chlorophenylthio)-cAMP [PMID 15163550]; 8-Br-cAMP [PMID 8526880]; 9-anthroic acid [PMID 15140627, 15290302]; AMP-PNP [PMID 15657297]; ATP [PMID 12513686, 14710196, 17178710, 20675434, 24300283]; Arsenic [PMID 36861143]; Arsenic Trioxide [PMID 11304686, 12296996, 12754411, 17050201, 22963400]; CGP 12177 [PMID 15563584].
CFTR is affected by DDT [PMID 14766015]; Delta(9)-tetrahydrocannabinol [PMID 8526880, 10700234, 11553284, 11903061, 29928919]; Dithiothreitol [PMID 15657297]; EC 3.1.4.* (phosphoric diester hydrolase) inhibitor [PMID 12714375]; Glucose [PMID 17309078]; ICI-164384 [PMID 15712295]; L-ascorbic acid [PMID 14993613, 32374624, 34601066]; LM-1685; LY294002 [PMID 15563584, 16211241, 17931610]; Lithium [PMID 11756416]; Methylmethionine sulfonium salt [PMID 20110751]; N-Acetylleucyl-leucyl-methioninal [PMID 31324722]; N-[2-(4-bromocinnamylamino)ethyl]isoquinoline-5-sulfonamide [PMID 14744818, 14967738, 15763242, 15994425, 21724857]; N-acetyl-L-cysteine [PMID 17828457, 19061877, 21055460]; N-acetylsphingosine [PMID 15474513]; N-benzyloxycarbonyl-L-leucyl-L-leucyl-L-leucinal [PMID 18230692]; N-ethylmaleimide [PMID 15657297]; NS-398 [PMID 11981761]; Nicotine [PMID 12421819, 17459420, 20106947]; Niflumic acid [PMID 14668136]; P(1),P(5)-bis(5'-adenosyl) pentaphosphate [PMID 15684079]; PAPA NONOate [PMID 15994425]; Platinum [PMID 21107699]; Resveratrol [PMID 15698585, 18296501, 18446786, 21467134, 21679764, 23557933 and 5 more]; Rosiglitazone [PMID 24793810].
CFTR is affected by S-nitrosoglutathione [PMID 14766015, 15657297]; Salmeterol xinafoate [PMID 12621035]; U0126 [PMID 10779545, 11683414, 12513686, 15010209, 15526378, 15537881 and 16 more]; Vitamin E [PMID 11522656]; Zinc deficiency [PMID 16870260]; acetylsalicylic acid [PMID 11981761, 21617849]; acivicin [PMID 14766015]; adenosine [PMID 15039139]; alcohol [PMID 24300283]; alvocidib [PMID 15014036]; aminoguanidine [PMID 19061877]; apigenin [PMID 15191910, 15277574]; arsenic acid [PMID 14674888]; arsenite(3-) [PMID 14674888, 19059425, 23974009]; baclofen [PMID 15151902]; bafilomycin A1 [PMID 20371669]; baicalein [PMID 15234961]; batimastat [PMID 27117977]; belinostat [PMID 27188386]; benzo[a]pyrene [PMID 15792794, 27901495]; bisphenol A [PMID 19497385, 24495410, 27038254, 31601247]; bortezomib [PMID 18445700]; brefeldin A [PMID 15371258, 18230692]; bucladesine [PMID 8526880]; bufalin [PMID 21922632].
CFTR is affected by bumetanide [PMID 15131065, 15802612]; busulfan [PMID 16882877]; cadmium atom [PMID 9535875, 10874022, 15254339, 16445087, 18573614, 19182378 and 7 more]; cadmium dichloride [PMID 9417049, 10637132, 11678615, 12717738, 15252869, 18629305 and 3 more]; calcitriol [PMID 19748465]; capsaicin [PMID 12478662, 17828457, 20371669]; carbachol [PMID 9121362, 19002953, 19017493, 19200344]; celecoxib [PMID 16463383]; chelerythrine [PMID 14744818]; chlorpyrifos [PMID 24793810]; cilostazol [PMID 12714375]; cisplatin [PMID 20106947, 21107699, 21633170]; colforsin daropate hydrochloride [PMID 11675405, 12519745, 12914781, 14502435, 14967738, 15140627 and 18 more]; copper(II) oxide [PMID 25336953]; cudraflavone B [PMID 23881456]; curcumin [PMID 15582996, 17178710, 21493726, 23978416]; cyclosporin A [PMID 27989131]; decan-1-ol [PMID 14967738]; desipramine [PMID 18986328]; desmopressin [PMID 15685210]; dexamethasone [PMID 11751517, 18097517]; dibenziodolium [PMID 19429262]; dibromine [PMID 15286085]; digitoxin [PMID 19446813]; divanadium pentaoxide [PMID 12676768].
CFTR is affected by dorsomorphin [PMID 27188386]; doxorubicin [PMID 17762173]; eckol [PMID 21514314]; equol [PMID 19427779]; fenamic acid [PMID 14502435, 14668136, 15020588, 15277574, 15711774, 15857825 and 3 more]; ferulic acid [PMID 15363954, 15486966]; flufenamic acid [PMID 15277574]; fulvestrant [PMID 31601247]; gefitinib [PMID 21787763]; geldanamycin [PMID 18230692]; geneticin [PMID 17541014]; genistein [PMID 12914781, 15155835, 15163550, 15191910, 15880796, 15996659 and 5 more]; glutathione [PMID 15657297, 15857825, 32374624]; glutathione disulfide [PMID 15657297]; glyburide [PMID 14502435, 14967738, 15131065, 15235914, 15236628, 15306545 and 11 more]; glycochenodeoxycholic acid [PMID 21507240]; gusperimus [PMID 18515409]; heparin [PMID 16556679]; heptan-1-ol [PMID 14967738]; hexanone [PMID 14757120]; hydrogen peroxide [PMID 12361705, 12676768, 14975446, 15574683, 18835240, 20044591 and 2 more]; icatibant [PMID 11139431]; iron(III) citrate [PMID 29959986]; isoprenaline [PMID 15020588, 15039139, 15151902]; isotocin [PMID 15685210].
CFTR is affected by isovitexin 8-C-beta-glucoside [PMID 26084452, 26243020]; ivacaftor [PMID 19846789, 21083385, 21602569, 32374624, 34601066]; kaempferol [PMID 15191910]; lapatinib [PMID 25221644]; lead(0) [PMID 21377791]; lithium chloride [PMID 23527032]; lithocholic acid [PMID 19782465]; lonidamine [PMID 12606488, 15634668]; lovastatin [PMID 19360310]; lumacaftor [PMID 32374624]; luteolin 7-O-neohesperidoside [PMID 26084452, 26243020]; mancozeb; manganese(II) chloride [PMID 20152896]; mercury dibromide [PMID 26272509, 27188386]; methacholine chloride [PMID 20675434]; methylarsonous acid [PMID 20045430]; methylmercury compound [PMID 15712295, 23838314]; miglustat [PMID 18230692]; milrinone [PMID 12714375]; myo-inositol hexakisphosphate [PMID 15868430]; nickel atom [PMID 24768652, 25583101]; nimodipine [PMID 33872679]; nitrates [PMID 15286085]; nocodazole [PMID 15994425]; octan-1-ol [PMID 14967738].
CFTR is affected by octan-2-ol [PMID 14967738]; okadaic acid [PMID 15936019, 19716839]; osimertinib [PMID 29928919]; ozone [PMID 19061877, 27206323]; p-chloromercuribenzoic acid [PMID 26272509, 27188386]; paclitaxel [PMID 16211241, 20106947]; panobinostat [PMID 18445700]; papaverine [PMID 12714375]; perifosine [PMID 15781658]; phenylmercury acetate [PMID 26272509, 27188386]; phorbol 13-acetate 12-myristate [PMID 8616849, 9545260, 11728381, 17309078, 17767925]; phosphatidylinositol [PMID 14710196]; platycodin D [PMID 20412017]; polyphosphates [PMID 27481191]; potassium dichromate [PMID 11678615]; progesterone [PMID 15471937, 17404688]; prostaglandin E2 [PMID 19201774]; prostaglandin I2 [PMID 19201774]; quercetin [PMID 15191910]; quinazolines [PMID 21075094]; raloxifene hydrochloride [PMID 15712295]; rimonabant [PMID 8526880]; roflumilast [PMID 31301536]; rolipram [PMID 12714375, 15611099]; romidepsin [PMID 15014036].
CFTR is affected by saponin [PMID 16113053]; selenocystine [PMID 23838314]; serotonin [PMID 15151902]; sildenafil citrate [PMID 12714375, 15618584]; silicon dioxide [PMID 25895662]; silver molecular entity [PMID 21925250]; simvastatin [PMID 19360310]; sodium arsenite [PMID 9442025, 9535875, 14514659, 15028728, 15713539, 16121039 and 7 more]; sorafenib [PMID 19139124, 21341678, 21531053, 22963400]; sphingosine 1-phosphate; sulfonamide [PMID 15722457]; suramin [PMID 14674888]; tamoxifen [PMID 14645110]; taurolithocholic acid sulfate [PMID 15634668]; terbutaline [PMID 11675405, 12826277]; testosterone [PMID 20372086]; tetramethylpyrazine [PMID 15763242, 16015685]; thapsigargin [PMID 18230692]; titanium dioxide [PMID 19695278, 20005940]; tributylstannane [PMID 18989867, 22223438]; trichostatin A [PMID 15179185, 15781658, 24935251]; troglitazone [PMID 12475986]; tungsten molecular entity [PMID 28666766]; tyrphostin AG 1478 [PMID 14674888, 25343777]; valproic acid [PMID 23179753, 24383497, 26272509, 27188386, 28001369].
CFTR is affected by varenicline [PMID 28842382]; vasotocin [PMID 15685210]; vorinostat [PMID 15781658]; wortmannin [PMID 15563584, 16499871]; xanthohumol [PMID 23978416, 27317025]; zinc dichloride [PMID 16870260]; ziram [PMID 21859362].
CFTR is in a complex with CANX; HSPA8; NHERF1 [PMID 12502786, 16129695].